HCAR1
Organism: Homo sapiens
Identifier: Q9BXC0
Protein name: Hydroxycarboxylic acid receptor 1

Regulation collected from pathway and interaction resources:
- FOXP3 (Forkhead box protein P3) regulates transcription of HCAR1 [HTRIdb; PMID 20554955]
- PPARG (Peroxisome proliferator-activated receptor gamma) induces transcription of HCAR1 [ExTRI, GEREDB, NTNU.Curated; PMID 19633298]
- 107689 acts on HCAR1 [Guide2Pharma; PMID 18952058, 19047060, 20374963, 23396314]

Intercellular roles and location: cell surface, extracellular, plasma membrane, plasma membrane transmembrane, receptor, transmembrane